Reaction: acetyl-phosphate ammonia:thioredoxin disulfide oxidoreductase (glycine-forming)
KEGG reaction R07226

[Equation]
Acetyl phosphate + Ammonia + Thioredoxin disulfide + H2O <=> Glycine + Orthophosphate + Thioredoxin

[Compounds]
  H2O (C00001, H2O)
  Orthophosphate (C00009, H3PO4)
  Ammonia (C00014, NH3)
  Glycine (C00037, C2H5NO2)
  Acetyl phosphate (C00227, C2H5O5P)
  Thioredoxin (C00342, C10H14N4O4S2R4)
  Thioredoxin disulfide (C00343, C10H12N4O4S2R4)

[Substrate-product pairs]
  Thioredoxin / Thioredoxin disulfide (RC00013)
  Ammonia / Glycine (RC02834)

[Enzymes]
  glycine reductase (EC 1.21.4.2)

[Cross-references]
  RHEA: 12235
